Relations of Homo sapiens SERINC3 in Comparative Toxicogenomics Database, through Pathway Commons
This database curates links between chemicals and genes. Its gene-to-gene pairs are inferred by rule, often only because both genes are linked to the same chemical, so the cited papers may not show a direct effect.

SERINC3 has its expression controlled by INS [PMID 28628672].
SERINC3 is affected by 3-isobutyl-1-methyl-7H-xanthine [PMID 28628672]; FR900359 [PMID 37730182]; Nicotine [PMID 16949557]; Vitamin E [PMID 19244175]; acrolein [PMID 32699268]; alpha-pinene [PMID 32699268]; asbestos [PMID 17297452]; benzo[a]pyrene diol epoxide I [PMID 20018196]; bisphenol F [PMID 28628672]; caffeine [PMID 35688186]; dexamethasone [PMID 28628672]; disodium selenite [PMID 18175754]; doxorubicin [PMID 29803840]; formaldehyde [PMID 23649840]; glycidyl methacrylate [PMID 36641056]; indometacin [PMID 28628672]; lead(0) [PMID 28903495]; ozone [PMID 32699268, 35430440]; paracetamol [PMID 22230336]; urethane [PMID 28818685]; volatile organic compound [PMID 32699268].